Pathway figure: Protein Signature Predicts Response to Neoadjuvant Treatment With Chemotherapy and Bevacizumab in HER2-Negative Breast Cancers
Paper: Protein Signature Predicts Response to Neoadjuvant Treatment With Chemotherapy and Bevacizumab in HER2-Negative Breast Cancers. Mads H. Haugen, et al. JCO Precis Oncol. 2021;5:PO.20.00086. PMC8140811, AF7
Text mining of the figure suggests these Homo sapiens genes: PGF, ANGPT1, TP53BP1, ANGPT2, ACACA, FN1, NRP1, MYH9, CXCR4, BCL2, CXCL12, EGFR, NOTCH1, VEGFA, SYK, CHEK1, KDR, NDRG1

Caption: In silico predicted downstream biological effects of bevacizumab treatment mediated through the ViRP proteins. In silico simulation with Ingenuity Pathway Analysis (version 47547484, Qiagen) was used to predict biologic effects (lower row) affected by the ViRP member proteins (second bottom row) when influenced by bevacizumab treatment (top row) through a set of intermediate proteins (second top row). Red or orange color predicts activation, blue color indicates inhibition, and yellow color indicates findings inconsistent with the state of downstream molecule. ViRP, VEGF inhibition response predictor.
